# Tonapofylline (USAN/INN)
KEGG drug D09684

[Properties]
  Formula: C22H32N4O4
  Exact mass: 416.2424
  Mol weight: 416.51

[Efficacy]
  Cardiotonic, Adenosine A1 receptor antagonist

[Targets]
  ADORA1

[Pathways of the targets]
  Neuroactive ligand-receptor interaction (hsa04080)

[Interactions]
  DDI search

[Class]
  Respiratory system agent
  DG01616  Xanthine derivative
  DG01614  Xanthine-type vasodilator

[Classification]
  Drug groups > Respiratory system agent > DG01616  Xanthine derivative > DG01614  Xanthine-type vasodilator
  Target-based classification of drugs > G Protein-coupled receptors > Rhodopsin family > Adenosine > ADORA1

[Comment]
  Theophylline derivative
  Treatment of heart failure

[Cross-references]
  CAS: 340021-17-2
  PubChem: 124490424
  LigandBox: D09684
